Reaction: beta-D-glucose (MNXM1364060) + Laminaritetraose (MNXM168200) = [3)-beta-D-Glcp-(1->]5 (MNXM490668) + H2O (WATER)
Mass and charge balanced.
Compounds:
- beta-D-glucose (MNXM1364060; chebi:15903), C6H12O6, charge 0, SMILES OC[C@H]1O[C@@H](O)[C@H](O)[C@@H](O)[C@@H]1O
- Laminaritetraose (MNXM168200; sabiorkM:27468), C24H42O21, charge 0, SMILES OCC1OC(OC2C(O)C(CO)OC(OC3C(O)C(CO)OC(OC4C(O)C(O)OC(CO)C4O)C3O)C2O)C(O)C(O)C1O
- [3)-beta-D-Glcp-(1->]5 (MNXM490668; chebi:136431), C30H52O26, charge 0, SMILES OC[C@H]1O[C@@H](O[C@@H]2[C@@H](O)[C@H](O[C@@H]3[C@@H](O)[C@H](O[C@@H]4[C@@H](O)[C@H](O[C@@H]5[C@@H](O)[C@H](O)O[C@H](CO)[C@H]5O)O[C@H](CO)[C@H]4O)O[C@H](CO)[C@H]3O)O[C@H](CO)[C@H]2O)[C@H](O)[C@@H](O)[C@@H]1O
- H2O (WATER; mnx:WATER), H2O, charge 0, SMILES [H]O[H]

The same reaction in each source database:
- SABIO-RK: H2O + Laminaripentaose = beta-D-Glucose + Laminaritetraose

Names: glucan 1,3-beta-glucosidase
EC numbers: 3.2.1.58 (glucan 1,3-beta-glucosidase)
Source identifiers: SABIO-RK 14583
MetaNetX MNXR172429
